A tailoring enzyme of natural product biosynthesis.

Organism: Vitex agnus-castus (Chaste tree)
Cofactors: Heme
Cytochrome P450 catalyzing the hydroxylation of peregrinol to form labd-13Z-ene-9,15,16-triol

Reaction 1: hydroxylation, monooxygenation. Hydroxylation of diol-diterpene peregrinol
  C/C(=C\CO)CC[C@@]1(O)[C@H](C)CC[C@H]2C(C)(C)CCC[C@@]21C => C[C@@H]1CC[C@H]2C(C)(C)CCC[C@]2(C)[C@@]1(O)CCC(=CCO)CO (16-hydroxylation of peregrinol to labd-13Z-ene-9,15,16-triol) [intermediate]
  reaction SMARTS: [#6:1]-[#6:2](-[#6:6]-[#6:7]-[#6@@:8]1(-[#6@:21]2(/[#6:22])-[#6@:14](-[#6:15](-[#6:18]-[#6:19]-[#6:20]-2)(-[#6:17])-[#6:16])/[#6:13]-[#6:12]-[#6@:10]-1\[#6:11])\[#8:9])=[#6:3]-[#6:4]-[#8:5]>>[#6:11]/[#6@:10]1-[#6@@:8](-[#6:7]-[#6:6]-[#6:2](-[#6:1]-[#8])=[#6:3]-[#6:4]-[#8:5])(/[#8:9])-[#6@:21]2(\[#6:22])-[#6@:14](-[#6:15](-[#6:18]-[#6:19]-[#6:20]-2)(-[#6:16])-[#6:17])\[#6:13]-[#6:12]-1
  Rhea 62192
  evidence: Heterologous expression, In vitro assay; doi:10.1111/tpj.13822

References: doi:10.1111/tpj.13822

The enzyme is VacCYP76BK, Cytochrome P450 (MITE MITE0000412; uniprot A0A2K9RG08, genpept AUT77126.1).